3-hydroxylauroyl-CoA (cpd16778) in ModelSEED biochemistry

Formed in:
- H2O + trans-2-dodecaenoyl-CoA <=> 3-hydroxylauroyl-CoA (rxn12960)
Consumed in:
- NAD + 3-hydroxylauroyl-CoA <=> NADH + H+ + 3-keto-dodecanoyl-CoA (rxn12968)